Skil: innate immunity interactions
Curated in InnateDB. Organism: Mus musculus.

- Map3k7 physically interacts with Skil (physical interaction). two hybrid, PMID 17276978; enzymatic study, PMID 17276978